Reactions with no subsystem in Saccharomyces cerevisiae
Subsystem of Jol2012_YeastMetabolism_EFManalysis (BioModels MODEL1201230000), a genome-scale metabolic model of Saccharomyces cerevisiae. It holds 172 reactions.

1. ASPKi
   asp-L + atp ⇌ 4pasp + adp  (cytoplasm)

2. ASADi
   4pasp + h + nadph ⇌ aspsa + nadp + pi  (cytoplasm)

3. HSDyi
   aspsa + h + nadph ⇌ hom-L + nadp  (cytoplasm)

4. Homoserine kinase (HSK), EC 2.7.1.39
   atp + hom-L ⇌ adp + h + phom  (cytoplasm)

5. Threonine synthase (THRS), EC 4.2.3.1
   h2o + phom ⇌ pi + thr-L  (cytoplasm)

6. biomass
   1.1348 13BDglcn + 0.4588 ala-L + 0.046 amp + 0.1607 arg-L + 0.1017 asn-L + 0.2975 asp-L + 59.276 atp + 0.0447 cmp + 0.0066 cys-L + 0.0036 damp + 0.0024 dcmp + 0.0024 dgmp + 0.0036 dtmp + 0.0007 ergst + 0.1054 gln-L + 0.3018 glu-L + 0.2904 gly + 0.046 gmp + 59.276 h2o + 0.0663 his-L + 0.1927 ile-L + 0.2964 leu-L + 0.2862 lys-L + 0.8079 mannan + 0.0507 met-L + 6e-06 pa_SC + 6e-05 pc_SC + 4.5e-05 pe_SC + 0.1339 phe-L + 0.1647 pro-L + 1.7e-05 ps_SC + 5.3e-05 ptd1ino_SC + 0.1854 ser-L + 0.02 so4 + 0.1914 thr-L + 6.6e-05 triglyc_SC + 0.0284 trp-L + 0.102 tyr-L + 0.0599 ump + 0.2646 val-L + 0.0015 zymst ⇌ 59.276 adp + 58.7162 h + 59.305 pi  (cytoplasm)

7. Homoserine O trans acetylase (HSERTA), EC 2.3.1.31
   accoa + hom-L → achms + coa  (cytoplasm)

8. O acetylhomoserine  thiol  lyase (AHSERL2), EC 2.5.1.49
   achms + h2s ⇌ ac + hcys-L + h  (cytoplasm)

9. Acetyl-CoA synthetase (ACS), EC 6.2.1.1
   ac + atp + coa ⇌ accoa + amp + ppi  (cytoplasm)

10. 2-isopropylmalate synthase (IPPS), EC 2.3.3.13
   3mob + accoa + h2o ⇌ 3c3hmp + coa + h  (cytoplasm)

11. Homocitrate synthase (HCITS)
   accoa + akg + h2o → coa + hcit + h  (cytoplasm)

12. Malate synthase (MALS), EC 2.3.3.9
   accoa + glx + h2o → coa + h + mal-L  (cytoplasm)

13. Malate dehydrogenase (MDH), EC 1.1.1.299, 1.1.1.37
   mal-L + nad → h + nadh + oaa  (cytoplasm)

14. Phosphoenolpyruvate carboxykinase (PPCK), EC 4.1.1.49
   atp + h2o + oaa ⇌ adp + co2tot + pep  (cytoplasm)

15. Pyruvate carboxylase (PC), EC 6.4.1.1
   atp + co2tot + pyr ⇌ adp + h + oaa + pi  (cytoplasm)

16. CSc
   accoa + h2o + oaa ⇌ cit + coa + h  (cytoplasm)

17. Aconitate hydratase (ACONT), EC 4.2.1.3
   cit → icit  (cytoplasm)

18. Isocitrate lyase (ICL), EC 4.1.3.1
   icit ⇌ glx + succ  (cytoplasm)

19. ICDHy
   h2o + icit + nadp ⇌ akg + co2tot + nadph  (cytoplasm)

20. Aspartate transaminase (ASPTA), EC 2.6.1.1
   akg + asp-L → glu-L + oaa  (cytoplasm)

21. Asparagine synthase (glutamine-hydrolysing) (ASNS1), EC 6.3.5.4
   asp-L + atp + gln-L + h2o ⇌ amp + asn-L + glu-L + h + ppi  (cytoplasm)

22. L-alanine transaminase (ALATA_L), EC 2.6.1.2
   glu-L + pyr ⇌ akg + ala-L  (cytoplasm)

23. Phosphoserine transaminase (PSERT), EC 2.6.1.52
   3php + glu-L ⇌ akg + pser-L  (cytoplasm)

24. Histidinol-phosphate transaminase (HSTPT), EC 2.6.1.9
   glu-L + imacp ⇌ akg + hisp  (cytoplasm)

25. Tyrosine transaminase (TYRTA), EC 2.6.1.1, 2.6.1.5, 2.6.1.57
   akg + tyr-L → 34hpp + glu-L  (cytoplasm)

26. Prephenate dehydrogenase  NADP (PPND2), EC 1.3.1.13
   h2o + nadp + pphn ⇌ 34hpp + co2tot + nadph  (cytoplasm)

27. Carbamoyl-phosphate synthase (glutamine-hydrolysing) (CBPS), EC 6.3.5.5
   2 atp + co2tot + gln-L + h2o ⇌ 2 adp + cbp + glu-L + 2 h + pi  (cytoplasm)

28. OCBTi
   cbp + orn ⇌ citr-L + h + pi  (cytoplasm)

29. ARGSSr
   asp-L + atp + citr-L → amp + argsuc + h + ppi  (cytoplasm)

30. Argininosuccinate lyase (ARGSL), EC 4.3.2.1
   argsuc → arg-L + fum  (cytoplasm)

31. Fumarase (FUM), EC 4.2.1.2
   fum + h2o → mal-L  (cytoplasm)

32. aicarSYN
   10fthf + asp-L + 5 atp + co2tot + 2 gln-L + gly + h2o + r5p ⇌ 4 adp + aicar + amp + fum + 2 glu-L + 8 h + 4 pi + ppi + thf  (cytoplasm)

33. Imidazole-glycerol-3-phosphate synthase (IG3PS), EC 2.4.2.-, 4.1.3.-, 4.3.2.
   gln-L + prlp ⇌ aicar + eig3p + glu-L + h  (cytoplasm)

34. ampSYN
   10fthf + aicar + asp-L + atp ⇌ adp + amp + fum + h2o + 2 h + pi + thf  (cytoplasm)

35. FTHFL
   atp + for + thf → 10fthf + adp + pi  (cytoplasm)

36. gmpSYN
   10fthf + aicar + atp + gln-L + h2o + nad ⇌ amp + glu-L + gmp + 3 h + nadh + ppi + thf  (cytoplasm)

37. Glutamate 5-kinase (GLU5K), EC 2.7.2.11
   atp + glu-L ⇌ adp + glu5p  (cytoplasm)

38. Glutamate-5-semialdehyde dehydrogenase (G5SD), EC 1.2.1.41
   glu5p + h + nadph ⇌ glu5sa + nadp + pi  (cytoplasm)

39. G5SADr
   glu5sa → 1pyr5c + h2o + h  (cytoplasm)

40. Pyrroline-5-carboxylate reductase (P5CR), EC 1.5.1.2
   1pyr5c + 2 h + nadph ⇌ nadp + pro-L  (cytoplasm)

41. Glutamate dehydrogenase (NADP) (GLUDy), EC 1.4.1.13, 1.4.1.3, 1.4.1.4
   glu-L + h2o + nadp → akg + h + nadph + nh4  (cytoplasm)

42. Phenylalanine transaminase (PHETA1), EC 2.6.1.1, 2.6.1.5, 2.6.1.57
   akg + phe-L → glu-L + phpyr  (cytoplasm)

43. Glutamine synthetase (GLNS), EC 6.3.1.2
   atp + glu-L + nh4 ⇌ adp + gln-L + h + pi  (cytoplasm)

44. Anthranilate synthase (ANS), EC 4.1.3.27
   chor + gln-L ⇌ anth + glu-L + h + pyr  (cytoplasm)

45. Anthranilate phosphoribosyltransferase (ANPRT), EC 2.4.2.18
   anth + prpp ⇌ ppi + pran  (cytoplasm)

46. Phosphoribosylanthranilate isomerase (irreversible) (PRAIi), EC 5.3.1.24
   pran ⇌ 2cpr5p  (cytoplasm)

47. Indole-3-glycerol-phosphate synthase (IGPS), EC 4.1.1.48
   2cpr5p + h ⇌ 3ig3p + co2tot  (cytoplasm)

48. Tryptophan synthase (indoleglycerol phosphate) (TRPS1), EC 4.2.1.20
   3ig3p + ser-L ⇌ g3p + h2o + trp-L  (cytoplasm)

49. Glyceraldehyde-3-phosphate dehydrogenase (GAPD), EC 1.2.1.12, 1.2.1.59
   g3p + nad + pi → 13dpg + h + nadh  (cytoplasm)

50. Transaldolase (TALA), EC 2.2.1.2
   g3p + s7p → e4p + f6p  (cytoplasm)

51. Transketolase (TKT2), EC 2.2.1.1
   e4p + xu5p-D → f6p + g3p  (cytoplasm)

52. Fructose-bisphosphatase (FBP), EC 3.1.3.11
   fdp + h2o ⇌ f6p + pi  (cytoplasm)

53. Phosphofructokinase (PFK), EC 2.7.1.11
   atp + f6p ⇌ adp + fdp + h  (cytoplasm)

54. Fructose-bisphosphate aldolase (FBA), EC 4.1.2.13
   fdp → dhap + g3p  (cytoplasm)

55. Glycerol 3 phosphate dehydrogenase  NAD (G3PD1ir), EC 1.1.1.8, 1.1.1.94
   dhap + h + nadh ⇌ glyc3p + nad  (cytoplasm)

56. Glycerol kinase (GLYK), EC 2.7.1.30
   atp + glyc ⇌ adp + glyc3p + h  (cytoplasm)

57. Glycerol-3-phosphatase (G3PT), EC 3.1.3.2, 3.1.3.21
   glyc3p + h2o ⇌ glyc + pi  (cytoplasm)

58. paSYN
   16.2 accoa + 14.2 atp + glyc3p + 15.38 h + 29.58 nadph + 1.18 o2 ⇌ 14.2 adp + 16.2 coa + 2.36 h2o + 29.58 nadp + pa_SC + 14.2 pi  (cytoplasm)

59. psSYN
   2 atp + pa_SC + ser-L ⇌ 2 adp + ppi + ps_SC  (cytoplasm)

60. peSYN
   h2o + h + ps_SC ⇌ co2tot + pe_SC  (cytoplasm)

61. Formate dehydrogenase (FDH), EC 1.2.1.2
   for + h2o + nad ⇌ co2tot + nadh  (cytoplasm)

62. Phosphogluconate dehydrogenase (GND), EC 1.1.1.351, 1.1.1.44
   6pgc + h2o + nadp ⇌ co2tot + nadph + ru5p-D  (cytoplasm)

63. Pyruvate decarboxylase (PYRDC), EC 4.1.1.1
   h2o + h + pyr ⇌ acald + co2tot  (cytoplasm)

64. Threonine aldolase (THRA), EC 4.1.2.48, 4.1.2.5
   acald + gly → thr-L  (cytoplasm)

65. Aldehyde dehydrogenase (acetaldehyde, NADP) (ALDD2y), EC 1.2.1.-, 1.2.1.4, 1.2.1.5
   acald + h2o + nadp ⇌ ac + 2 h + nadph  (cytoplasm)

66. Acetyl-CoA hydrolase (ACOAH), EC 3.1.2.1
   ac + coa + h → accoa + h2o  (cytoplasm)

67. zymstSYN
   18 accoa + 18 atp + h2o + 11 h + 26 nadph + 2 nad + 10 o2 ⇌ 18 adp + 8 co2tot + 18 coa + for + 2 nadh + 26 nadp + 6 pi + 6 ppi + zymst  (cytoplasm)

68. Prephenate dehydratase (PPNDH), EC 4.2.1.51, 4.2.1.91
   h + pphn ⇌ co2tot + phpyr  (cytoplasm)

69. 2-Oxo-4-methyl-3-carboxypentanoate decarboxylation (OMCDC), EC 1.1.1.85
   3c4mop + h2o + h ⇌ 4mop + co2tot  (cytoplasm)

70. ergstSYN
   2 atp + h + met-L + 3 nadph + 2 o2 + zymst ⇌ adp + amp + ergst + 2 h2o + hcys-L + 3 nadp + pi + ppi  (cytoplasm)

71. Cystathionine beta synthase (CYSTS), EC 4.2.1.22
   hcys-L + ser-L ⇌ cyst-L + h2o  (cytoplasm)

72. Cystathionine g lyase (CYSTGL), EC 4.4.1.1
   cyst-L + h2o ⇌ 2obut + cys-L + nh4  (cytoplasm)

73. Methionine synthase (METS), EC 2.1.1.13
   5mthf + hcys-L ⇌ met-L + thf  (cytoplasm)

74. pcSYN
   6 atp + 6 h2o + 3 met-L + pe_SC ⇌ 3 adp + 3 amp + 3 hcys-L + 6 h + pc_SC + 3 pi + 3 ppi  (cytoplasm)

75. Glycine hydroxymethyltransferase, reversible (GHMT2r), EC 2.1.2.1
   ser-L + thf → gly + h2o + mlthf  (cytoplasm)

76. 5 10 methylenetetrahydrofolatereductase  NADPH (MTHFR3), EC 1.5.1.20
   h + mlthf + nadph ⇌ 5mthf + nadp  (cytoplasm)

77. Methylenetetrahydrofolate dehydrogenase (NADP) (MTHFD), EC 1.5.1.5
   mlthf + nadp → h + methf + nadph  (cytoplasm)

78. Methenyltetrahydrofolate cyclohydrolase (MTHFC), EC 1.5.1.15, 3.5.4.9
   h2o + methf → 10fthf  (cytoplasm)

79. dtmpSYN
   dcmp + h2o + 2 h + mlthf + nadph ⇌ dtmp + nadp + nh4 + thf  (cytoplasm)

80. triglycSYN
   8.1 accoa + 7.1 atp + 7.69 h + 14.79 nadph + 0.59 o2 + pa_SC ⇌ 7.1 adp + 8.1 coa + 0.18 h2o + 14.79 nadp + 8.1 pi + triglyc_SC  (cytoplasm)

81. Ribulose 5-phosphate 3-epimerase (RPE), EC 5.1.3.1
   ru5p-D → xu5p-D  (cytoplasm)

82. Transketolase (TKT1), EC 2.2.1.1
   r5p + xu5p-D → g3p + s7p  (cytoplasm)

83. ptd1inoSYN
   2 atp + g6p + h2o + pa_SC ⇌ 2 adp + pi + ppi + ptd1ino_SC  (cytoplasm)

84. Triose-phosphate isomerase (TPI), EC 5.3.1.1
   dhap → g3p  (cytoplasm)

85. mannanSYN
   atp + f6p ⇌ adp + mannan + ppi  (cytoplasm)

86. 3-deoxy-D-arabino-heptulosonate 7-phosphate synthetase (DDPA), EC 2.5.1.54
   e4p + h2o + pep ⇌ 2dda7p + pi  (cytoplasm)

87. 3-dehydroquinate synthase (DHQS), EC 4.2.3.4
   2dda7p ⇌ 3dhq + pi  (cytoplasm)

88. 3-dehydroquinate dehydratase, irreversible (DHQTi), EC 4.2.1.10
   3dhq ⇌ 3dhsk + h2o  (cytoplasm)

89. SHK3D
   3dhsk + h + nadph ⇌ nadp + skm  (cytoplasm)

90. Shikimate kinase (SHKK), EC 2.7.1.71
   atp + skm ⇌ adp + h + skm5p  (cytoplasm)

91. PSCVTi
   pep + skm5p ⇌ 3psme + pi  (cytoplasm)

92. Chorismate synthase (CHORS), EC 4.2.3.5
   3psme ⇌ chor + pi  (cytoplasm)

93. Chorismate mutase (CHORM), EC 5.4.99.5
   chor ⇌ pphn  (cytoplasm)

94. Saccharopine dehydrogenase  NADP  L glutamate forming (SACCD1), EC 1.5.1.10, 1.5.1.9
   glu-L + h + L2aadp6sa + nadph → h2o + nadp + saccrp-L  (cytoplasm)

95. Saccharopine dehydrogenase  NAD  L lysine forming (SACCD2), EC 1.5.1.7
   h2o + nad + saccrp-L → akg + h + lys-L + nadh  (cytoplasm)

96. Valine transaminase (VALTA), EC 2.6.1.42, 2.6.1.6
   akg + val-L → 3mob + glu-L  (cytoplasm)

97. 2 aminoadipate transaminase (AATA), EC 2.6.1.39
   2oxoadp + glu-L → akg + L2aadp  (cytoplasm)

98. L aminoadipate semialdehyde dehydrogenase  NADPH (AASAD1), EC 1.2.1.95, 1.2.1.
   atp + h + L2aadp + nadph ⇌ amp + L2aadp6sa + nadp + ppi  (cytoplasm)

99. Leucine transaminase (LEUTA), EC 2.6.1.42, 2.6.1.6, 2.6.1.67
   akg + leu-L → 4mop + glu-L  (cytoplasm)

100. umpSYN
   asp-L + 3 atp + gln-L + 0.5 o2 + r5p ⇌ 2 adp + amp + glu-L + 2 h + 2 pi + ppi + ump  (cytoplasm)

101. cmpSYN
   atp + nh4 + ump ⇌ adp + cmp + 2 h + pi  (cytoplasm)

102. Isoleucine transaminase (ILETA), EC 2.6.1.42
   akg + ile-L → 3mop + glu-L  (cytoplasm)

103. Pyruvate kinase (PYK), EC 2.7.1.40
   adp + h + pep ⇌ atp + pyr  (cytoplasm)

104. dgmpSYN
   gmp + h + nadph ⇌ dgmp + h2o + nadp  (cytoplasm)

105. Imidazoleglycerol-phosphate dehydratase (IGPDH), EC 4.2.1.19
   eig3p ⇌ h2o + imacp  (cytoplasm)

106. Histidinol-phosphatase (HISTP), EC 3.1.3.15
   h2o + hisp ⇌ histd + pi  (cytoplasm)

107. Histidinol dehydrogenase (HISTD), EC 1.1.1.23
   h2o + histd + 2 nad ⇌ his-L + 3 h + 2 nadh  (cytoplasm)

108. Phosphoserine phosphatase (L-serine) (PSP_L), EC 3.1.3.3
   h2o + pser-L ⇌ pi + ser-L  (cytoplasm)

109. Succinyl-CoA ligase (GDP-forming) (SUCOAS1m), EC 6.2.1.4
   atp + coa + succ → adp + pi + succoa  (mitochondrion)

110. Succinate dehydrogenase  ubiquinone 6   mitochondrial (SUCD2_u6m), EC 1.3.5.1
   q6 + succ → fum + q6h2  (mitochondrion)

111. Fumarase  mitochondrial (FUMm), EC 4.2.1.2
   fum + h2o → mal-L  (mitochondrion)

112. Malic enzyme  NADP   mitochondrial (ME2m), EC 1.1.1.40
   h2o + mal-L + nadp ⇌ co2tot + nadph + pyr  (mitochondrion)

113. Isocitrate dehydrogenase  NAD (ICDHxm), EC 1.1.1.286, 1.1.1.41
   h2o + icit + nad ⇌ akg + co2tot + nadh  (mitochondrion)

114. L alanine transaminase  mitochondrial (ALATA_Lm), EC 2.6.1.2
   glu-L + pyr ⇌ akg + ala-L  (mitochondrion)

115. Acteylornithine transaminase  irreversible  mitochondrial (ACOTAim), EC 2.6.1.11
   acg5sa + glu-L ⇌ acorn + akg  (mitochondrion)

116. Ornithine transacetylase  irreversible  mitochondrial (ORNTACim), EC 2.3.1.35
   acorn + glu-L ⇌ acglu + orn  (mitochondrion)

117. Acetylglutamate kinase  mitochondrial (ACGKm), EC 2.7.2.8
   acglu + atp ⇌ acg5p + adp  (mitochondrion)

118. N acetyl g glutamyl phosphate reductase  irreversible  mitochondrial (AGPRim), EC 1.2.1.38
   acg5p + h + nadph ⇌ acg5sa + nadp + pi  (mitochondrion)

119. Oxoglutarate dehydrogenase  lipoamide (AKGDam), EC 1.2.4.2
   akg + coa + h2o + nad → co2tot + nadh + succoa  (mitochondrion)

120. Pyruvate dehydrogenase (PDHm), EC 1.2.1, 1.2.1.51, 1.2.4.1
   coa + h2o + nad + pyr ⇌ accoa + co2tot + nadh  (mitochondrion)

121. Citrate synthase (CSm), EC 2.3.3.1, 2.3.3.16, 2.3.3.3
   accoa + h2o + oaa ⇌ cit + coa + h  (mitochondrion)

122. Aconitate hydratase (ACONTm), EC 4.2.1.3
   cit → icit  (mitochondrion)

123. Acetyl CoA synthetase (ACSm), EC 6.2.1.1
   ac + atp + coa ⇌ accoa + amp + ppi  (mitochondrion)

124. Acetolactate synthase  mitochondrial (ACLSm), EC 2.2.1.6
   h2o + h + 2 pyr ⇌ alac-S + co2tot  (mitochondrion)

125. Acetohydroxy acid isomeroreductase  mitochondrial (KARA1im), EC 1.1.1.383, 1.1.1.86
   alac-S + h + nadph ⇌ 23dhmb + nadp  (mitochondrion)

126. Dihydroxy acid dehydratase  2 3 dihydroxy 3 methylbutanoate   mitochondrial (DHAD1m), EC 4.2.1.9
   23dhmb ⇌ 3mob + h2o  (mitochondrion)

127. 2 aceto 2 hydroxybutanoate synthase  mitochondrial (ACHBSm), EC 2.2.1.6
   2obut + h2o + h + pyr ⇌ 2ahbut + co2tot  (mitochondrion)

128. Ketol acid reductoisomerase  2 Aceto 2 hydroxybutanoate   mitochondrial (KARA2im), EC 1.1.1.86
   2ahbut + h + nadph ⇌ 23dhmp + nadp  (mitochondrion)

129. Dihydroxy acid dehydratase  2 3 dihydroxy 3 methylpentanoate   mitochondrial (DHAD2m), EC 4.2.1.9
   23dhmp ⇌ 3mop + h2o  (mitochondrion)

130. GLUSxm
   akg + gln-L + h + nadh ⇌ 2 glu-L + nad  (mitochondrion)

131. Glutamate dehydrogenase (NADP), mitochondrial (GLUDym), EC 1.4.1.13, 1.4.1.3, 1.4.1.4
   glu-L + h2o + nadp → akg + h + nadph + nh4  (mitochondrion)

132. AGTm
   ala-L + glx → gly + pyr  (mitochondrion)

133. Malate dehydrogenase  mitochondrial (MDHm), EC 1.1.1.299, 1.1.1.37
   mal-L + nad → h + nadh + oaa  (mitochondrion)

134. NADH2-u6m
   h + nadh + q6 ⇌ nad + q6h2  (mitochondrion)

135. Sulfite reductase (NADPH2) (SULR), EC 1.8.1.2
   3 h2o + h2s + 3 nadp → 5 h + 3 nadph + so3  (cytoplasm)

136. Phosphoadenylyl-sulfate reductase (thioredoxin) (PAPSR), EC 1.8.4.8
   nadph + paps ⇌ 2 h + nadp + pap + so3  (cytoplasm)

137. 3',5'-bisphosphate nucleotidase (BPNT), EC 3.1.3.7, 3.1.3.97
   h2o + pap ⇌ amp + pi  (cytoplasm)

138. Sulfate adenylyltransferase  ADP (SLFAT), EC 2.7.7.5
   adp + h + so4 → aps + pi  (cytoplasm)

139. Adenylyl-sulfate kinase (ADSK), EC 2.7.1.25
   aps + atp ⇌ adp + h + paps  (cytoplasm)

140. ALCD2m
   etoh + nad → acald + h + nadh  (mitochondrion)

141. Aldehyde dehydrogenase  acetylaldehyde  NADP   mitochondrial (ALDD2ym), EC 1.2.1.-, 1.2.1.4, 1.2.1.5
   acald + h2o + nadp ⇌ ac + 2 h + nadph  (mitochondrion)

142. Aldehyde dehydrogenase  acetylaldehyde  NAD   mitochondrial (ALDD2xm), EC 1.2.1.3, 1.2.1.5
   acald + h2o + nad ⇌ ac + 2 h + nadh  (mitochondrion)

143. Phosphoglycerate mutase (PGM), EC 5.4.2.1, 5.4.2.11, 5.4.2.12
   2pg → 3pg  (cytoplasm)

144. Phosphoglycerate dehydrogenase (PGCD), EC 1.1.1.95
   3pg + nad ⇌ 3php + h + nadh  (cytoplasm)

145. Phosphoglycerate kinase (PGK), EC 2.7.2.3
   3pg + atp → 13dpg + adp  (cytoplasm)

146. Hexokinase (D-glucose:ATP) (HEX1), EC 2.7.1.1, 2.7.1.2
   atp + glc-D ⇌ adp + g6p + h  (cytoplasm)

147. Glucose-6-phosphate isomerase (PGI), EC 5.3.1.9
   g6p → f6p  (cytoplasm)

148. G6PDH2
   g6p + nadp ⇌ 6pgl + h + nadph  (cytoplasm)

149. 6-phosphogluconolactonase (PGL), EC 3.1.1.31
   6pgl + h2o ⇌ 6pgc + h  (cytoplasm)

150. 13BDglcnSYN
   atp + g6p ⇌ 13BDglcn + adp + ppi  (cytoplasm)

151. Enolase (ENO), EC 4.2.1.11
   2pg → h2o + pep  (cytoplasm)

152. Phosphoribosylpyrophosphate synthetase (PRPPS), EC 2.7.6.1
   atp + r5p → amp + h + prpp  (cytoplasm)

153. ATP phosphoribosyltransferase (ATPPRT), EC 2.4.2.17
   atp + prpp ⇌ ppi + prbatp  (cytoplasm)

154. Phosphoribosyl-ATP pyrophosphatase (PRATPP), EC 3.6.1.31
   h2o + prbatp ⇌ h + ppi + prbamp  (cytoplasm)

155. Phosphoribosyl-AMP cyclohydrolase (PRAMPC), EC 3.5.4.19
   h2o + prbamp ⇌ prfp  (cytoplasm)

156. PRMICIi
   prfp ⇌ prlp  (cytoplasm)

157. Adenylate kinase  mitochondrial (ADK1m), EC 2.7.4.3
   amp + atp → 2 adp  (mitochondrion)

158. Adenylate kinase (ADK1), EC 2.7.4.3
   amp + atp → 2 adp  (cytoplasm)

159. Inorganic diphosphatase (PPAm), EC 3.6.1.1
   h2o + ppi ⇌ h + 2 pi  (mitochondrion)

160. Inorganic diphosphatase (PPA), EC 3.6.1.1
   h2o + ppi ⇌ h + 2 pi  (cytoplasm)

161. Ribose-5-phosphate isomerase (RPI), EC 5.3.1.6
   r5p → ru5p-D  (cytoplasm)

162. Alcohol dehydrogenase (ethanol) (ALCD2x), EC 1.1.1.1, 1.1.1.71
   etoh + nad → acald + h + nadh  (cytoplasm)

163. L threonine deaminase  mitochondrial (THRD_Lm), EC 4.3.1.19
   thr-L ⇌ 2obut + nh4  (mitochondrion)

164. 2 methylcitrate dehydratase  mitochondrial (MCITDm)
   hcit → b124tc + h2o  (mitochondrion)

165. Homoacontinate hydratase  mitochondrial (HACNHm), EC 4.2.1.114, 4.2.1.36
   b124tc + h2o → hicit  (mitochondrion)

166. Homoisocitrate dehydrogenase (HICITDm), EC 1.1.1.155, 1.1.1.286, 1.1.1.87
   hicit + nad → h + nadh + oxag  (mitochondrion)

167. Non enzymatic reaction (OXAGm), EC 1.1.1.286, 1.1.1.87
   h2o + h + oxag → 2oxoadp + co2tot  (mitochondrion)

168. 3-isopropylmalate dehydratase (IPPMIa), EC 4.2.1.33
   3c2hmp → 2ippm + h2o  (cytoplasm)

169. 2-isopropylmalate hydratase (IPPMIb), EC 4.2.1.33
   2ippm + h2o → 3c3hmp  (cytoplasm)

170. 3-isopropylmalate dehydrogenase (IPMD), EC 1.1.1.85
   3c2hmp + nad ⇌ 3c4mop + h + nadh  (cytoplasm)

171. dampSYN
   amp + h + nadph ⇌ damp + h2o + nadp  (cytoplasm)

172. dcmpSYN
   cmp + h + nadph ⇌ dcmp + h2o + nadp  (cytoplasm)